Complex: Hsp70-Tim44 complex
Species: Rattus norvegicus
Database: CORUM
Description: The Tim17-Tim23 and the Tim44-mHsp70 complexes in rat liver mitochondria were detected by immunoprecipitation.The formation of the mHsp70-rTim44 complex was observed when the lysate prepared from apyrase/oligomycin-treated mitochondriawas used, indicating that the lysate contained a low concentration of ATP or ADP, which induced dissociation of the mHsp70-rTim44 complex. Since the authors did not specify Hsp70, we used isoform Hsp70-1.
Synonyms: mHsp70-Timm44 complex
Functions: heat shock protein binding; mitochondrial inner membrane; mitochondrion
Cell line: liver mitochondria
Purification: coimmunoprecipitation
Reference: PMID 9538267

Subunits (2):
- Hspa1a (heat shock protein family A (Hsp70) member 1A): Heat shock 70 kDa protein 1A
- Timm44 (translocase of inner mitochondrial membrane 44): Mitochondrial import inner membrane translocase subunit TIM44
